Organism: Homo sapiens
Category: Metabolite Pathway / Disease

## Description
Sialuria is caused by mutation in the gene encoding uridinediphosphate-N-acetylglucosamine 2-epimerase (UDP-GlcNAc 2-epimerase, which causes an excessive synthesis of sialic acid (N-acetylneuraminic acid, NeuAc). This causes accumulation of sialic acid in the urine. Symptoms of sialuria include hepatosplenomegaly, hypotonia, frequent upper respiratory infections, gastroenteritis and seizures.

## Proteins
N-acylneuraminate cytidylyltransferase (CMAS, Q8NFW8); N-acylglucosamine 2-epimerase (RENBP, P51606); Hexokinase-1 (HK1, P19367); Sialic acid synthase (NANS, Q9NR45); Glucosamine-6-phosphate isomerase 1 (GNPDA1, P46926); Bifunctional UDP-N-acetylglucosamine 2-epimerase/N-acetylmannosamine kinase (GNE, Q9Y223); Glutamine--fructose-6-phosphate aminotransferase [isomerizing] 1 (GFPT1, Q06210); Chitotriosidase-1 (CHIT1, Q13231); N-acetyl-D-glucosamine kinase (NAGK, Q9UJ70); Phosphoacetylglucosamine mutase (PGM3, O95394); UDP-N-acetylhexosamine pyrophosphorylase (UAP1, Q16222); Sialin (SLC17A5, Q9NRA2); Beta-hexosaminidase subunit alpha (HEXA, P06865); N-acetylneuraminate lyase (NPL, Q9BXD5); N-acylneuraminate-9-phosphatase (NANP, Q8TBE9); Putative N-acetylglucosamine-6-phosphate deacetylase (AMDHD2, Q9Y303); Glucosamine 6-phosphate N-acetyltransferase (GNPNAT1, Q96EK6)

## Metabolites
Acetic acid; Acetyl-CoA; Adenosine diphosphate; Adenosine triphosphate; Ammonia; Chitin; Chitobiose; Coenzyme A; Cytidine monophosphate N-acetylneuraminic acid; Cytidine triphosphate; D-Fructose; Fructose 6-phosphate; Glucosamine; Glucosamine 6-phosphate; L-Glutamic acid; L-Glutamine; N-Acetyl-D-Glucosamine 6-Phosphate; N-Acetyl-D-glucosamine; N-Acetyl-D-mannosamine 6-phosphate; N-Acetyl-glucosamine 1-phosphate; N-Acetylmannosamine; N-Acetylneuraminate 9-phosphate; N-Acetylneuraminic acid; Phosphate; Phosphoenolpyruvic acid; Pyrophosphate; Pyruvic acid; Uridine 5'-diphosphate; Uridine diphosphate-N-acetylglucosamine; Uridine triphosphate; Water

## Reactions
1. D-Fructose + Adenosine triphosphate => Fructose 6-phosphate + Adenosine diphosphate; catalysed by Hexokinase-1 (HK1); EC 2.7.1.1; in Mitochondrial Outer Membrane
2. L-Glutamine + Fructose 6-phosphate => Glucosamine 6-phosphate + L-Glutamic acid; catalysed by Glutamine--fructose-6-phosphate aminotransferase (GFPT1); EC 2.6.1.16; in Cytoplasm
3. Glucosamine 6-phosphate + Water => Ammonia + Fructose 6-phosphate; catalysed by Glucosamine-6-phosphate isomerase 1 (GNPDA1); EC 3.5.99.6; in Cytoplasm
4. Glucosamine 6-phosphate + Acetyl-CoA => N-Acetyl-D-Glucosamine 6-Phosphate + Coenzyme A; catalysed by Glucosamine 6-phosphate N-acetyltransferase (GNPNAT1); EC 2.3.1.4; in Cytoplasm
5. N-Acetyl-D-Glucosamine 6-Phosphate <=> N-Acetyl-glucosamine 1-phosphate; catalysed by Phosphoacetylglucosamine mutase (PGM3); EC 5.4.2.3; in Cytoplasm
6. Uridine triphosphate + N-Acetyl-glucosamine 1-phosphate => Uridine diphosphate-N-acetylglucosamine + Pyrophosphate; catalysed by UDP-N-acetylhexosamine pyrophosphorylase (UAP1); in Cytoplasm
7. Uridine diphosphate-N-acetylglucosamine + Water => N-Acetylmannosamine + Uridine 5'-diphosphate; catalysed by Bifunctional UDP-N-acetyl glucosamine 2-epimerase / N-acetylmannosamine kinase (GNE); in Cytoplasm
8. N-Acetylmannosamine + Adenosine triphosphate => N-Acetyl-D-mannosamine 6-phosphate + Adenosine diphosphate; catalysed by Bifunctional UDP-N-acetyl glucosamine 2-epimerase / N-acetylmannosamine kinase (GNE); in Cytoplasm
9. N-Acetyl-D-mannosamine 6-phosphate + Water + Phosphoenolpyruvic acid <=> N-Acetylneuraminate 9-phosphate + Phosphate; catalysed by Sialic acid synthase (NANS); in Cytoplasm
10. N-Acetylneuraminate 9-phosphate + Water => N-Acetylneuraminic acid + Phosphate; catalysed by N-acylneuraminate-9-phosphatase (NANP); EC 3.1.3.29; in Cytoplasm
11. Transport: N-Acetylneuraminic acid [Cytosol] => N-Acetylneuraminic acid [Lysosome]; transporter: Sialin (SLC17A5)
12. N-Acetylneuraminic acid + Cytidine triphosphate <=> Pyrophosphate + Cytidine monophosphate N-acetylneuraminic acid; catalysed by N-acylneuraminate cytidylyltransferase (CMAS); EC 2.7.7.43; in Nucleus
13. N-Acetylneuraminic acid => Pyruvic acid + N-Acetylmannosamine; catalysed by N-acetylneuraminate lyase (NPL); EC 4.1.3.3; in Cytoplasm
14. N-Acetylmannosamine + Water + Phosphoenolpyruvic acid => N-Acetylneuraminic acid + Phosphate; catalysed by Sialic acid synthase (NANS); in Cytoplasm
15. N-Acetyl-D-Glucosamine 6-Phosphate + Water => Glucosamine 6-phosphate + Acetic acid; catalysed by Putative N-acetylglucosamine-6-phosphate deacetylase (AMDHD2); EC 3.5.1.25; in Cytoplasm
16. Glucosamine + Adenosine triphosphate => Glucosamine 6-phosphate + Adenosine diphosphate; catalysed by Hexokinase-1 (HK1); EC 2.7.1.1; in Mitochondrial Outer Membrane
17. Chitin => N-Acetyl-D-glucosamine; catalysed by Chitotriosidase-1 (CHIT1); EC 3.2.1.14; in Lysosome
18. Transport: N-Acetyl-D-glucosamine [Cytoplasm] => N-Acetyl-D-glucosamine [Lysosome]
19. N-Acetyl-D-glucosamine <=> N-Acetylmannosamine; catalysed by N-acylglucosamine 2-epimerase (RENBP); EC 5.1.3.8; in Cytoplasm
20. N-Acetyl-D-glucosamine + Adenosine triphosphate <=> N-Acetyl-D-Glucosamine 6-Phosphate + Adenosine diphosphate; catalysed by N-acetyl-D-glucosamine kinase (NAGK); EC 2.7.1.59; in Cytoplasm
21. Chitin => Chitobiose; catalysed by Chitotriosidase-1 (CHIT1); EC 3.2.1.14; in Lysosome
22. Water + Chitobiose => 2 N-Acetyl-D-glucosamine; catalysed by Beta-hexosaminidase subunit alpha (HEXA); EC 3.2.1.52; in Lysosome

## References
PMID 11486897, PMID 11326336, PMID 2808337, PMID 20301343, PMID 16748597, PMID 7592832, PMID 14702039, PMID 16710414, PMID 1833974, PMID 2933746, PMID 2952641

Pathway: Sialuria or French Type Sialuria (SMP0000216, PW000123)